MNXR169096: reaction in the MetaNetX namespace

Reaction: cytidine(4447) in 28S rRNA (MNXM1090401) + S-adenosyl-L-methionine (MNXM1363767) = 5-methylcytidine(4447) in 28S rRNA (MNXM1090402) + S-adenosyl-L-homocysteine (MNXM1102167)
Not balanced or not checked.
Compounds:
- cytidine(4447) in 28S rRNA (MNXM1090401; rheaG:11917)
- S-adenosyl-L-methionine (MNXM1363767; chebi:59789), C15H23N6O5S, charge 1, SMILES C[S+](CC[C@H]([NH3+])C(=O)[O-])C[C@H]1O[C@@H](N2C=NC3=C2N=CN=C3N)[C@H](O)[C@@H]1O
- 5-methylcytidine(4447) in 28S rRNA (MNXM1090402; rheaG:11918)
- S-adenosyl-L-homocysteine (MNXM1102167; chebi:57856), C14H20N6O5S, charge 0, SMILES NC1=NC=NC2=C1N=CN2[C@@H]1O[C@H](CSCC[C@H]([NH3+])C(=O)[O-])[C@@H](O)[C@H]1O

The same reaction in each source database:
- Rhea 47792: cytidine(4447) in 28S rRNA + S-adenosyl-L-methionine = 5-methylcytidine(4447) in 28S rRNA + S-adenosyl-L-homocysteine + H(+)
